Montanoyl-CoA
KEGG compound C21934
Also called: Octacosanoyl-CoA

Properties
  Formula: C49H90N7O17P3S
  Exact mass: 1173.5327
  Mol weight: 1174.26

Pathways
  Biosynthesis of unsaturated fatty acids (map01040)
  Fatty acid metabolism (map01212)

Classification
  Lipids > FA  Fatty acyls > FA07 Fatty esters > FA0705 Fatty acyl CoAs

Cross-references
  PubChem: 376218967
